González-Domenech2012_MetabolicNetwork_iCG238 (BioModels MODEL1110130000): Glutamate metabolism
Organism: Blattabacterium cuenoti
2 reactions and 2 genes.

reaction | equation | compartment | EC | gene rule | PMID
L-alanine transaminase | 2-Oxoglutarate + L-Alanine_C3H7NO2 <-> L-Glutamate_C5H8NO4 + Pyruvate_C3H3O3 | cytosol | 2.6.1.2 | BLBBGE_455 | -
glutamate dehydrogenase (NADP) | L-Glutamate_C5H8NO4 + H2O_H2O + Nicotinamide adenine dinucleotide phosphate_C21H25N7O17P3 <-> 2-Oxoglutarate + H+_H + Nicotinamide adenine dinucleotide phosphate - reduced_C21H26N7O17P3 + Ammonium_H4N | cytosol | 1.4.1.4 | BLBBGE_121 | -